# APOH, apolipoprotein H (beta-2-glycoprotein I) (Homo sapiens)

Lipid-related gene in the LIPID MAPS Proteome Database (LMP001175). Gene ID 350. UniProt P02749.

Synonyms: B2G1; B2GP1; BG
Map Location: 17q24.2
Summary: Apolipoprotein H has been implicated in a variety of physiologic pathways including lipoprotein metabolism, coagulation, and the production of antiphospholipid autoantibodies. APOH may be a required cofactor for anionic phospholipid binding by the antiphospholipid autoantibodies found in sera of many patients with lupus and primary antiphospholipid syndrome, but it does not seem to be required for the reactivity of antiphospholipid autoantibodies associated with infections. [provided by RefSeq, Jul 2008]
Function: Binds to various kinds of negatively charged substances such as heparin, phospholipids, and dextran sulfate. May prevent activation of the intrinsic blood coagulation cascade by binding to phospholipids on the surface of damaged cells.
Ptm: N- and O-glycosylated. PubMed:6587378 also reports glycosylation on 'Asn-188' for their allele. {ECO
Similarity: Contains 4 Sushi (CCP/SCR) domains.
Subcellular Location: Secreted.
Tissue Specificity: Expressed by the liver and secreted in plasma.
GO function: glycoprotein binding (IPI); heparin binding (IEA); identical protein binding (IPI); lipid binding (IDA); lipoprotein lipase activator activity (IDA); phospholipid binding (IDA)
GO process: blood coagulation, intrinsic pathway (IDA); negative regulation of angiogenesis (IDA); negative regulation of blood coagulation (IDA); negative regulation of endothelial cell migration (IDA); negative regulation of endothelial cell proliferation (IDA); negative regulation of fibrinolysis (IDA); negative regulation of myeloid cell apoptotic process (IDA); negative regulation of smooth muscle cell apoptotic process (IDA); plasminogen activation (IDA); positive regulation of blood coagulation (TAS); positive regulation of lipoprotein lipase activity (IDA); regulation of fibrinolysis (IDA); triglyceride metabolic process (IDA); triglyceride transport (ISS)
GO component: cell surface (IDA); chylomicron (IDA); extracellular space (IDA); extracellular vesicular exosome (IDA); high-density lipoprotein particle (IDA); very-low-density lipoprotein particle (IDA)
Domains: Beta-2-glycoprotein-1 fifth domain; Sushi/SCR/CCP domain